Ortholog: alpha-tectorin
KEGG ortholog K18273
Symbol: TECTA

Diseases:
- Deafness, autosomal dominant (H00604)
- Deafness, autosomal recessive (H00605)
- Bilateral sudden sensorineural hearing loss (H01705)

Functional classification:
- KEGG Orthology (KO) > Brite Hierarchies > Protein families: signaling and cellular processes > Cilium and associated proteins
- KEGG Orthology (KO) > Brite Hierarchies > Protein families: signaling and cellular processes > Exosome
- Cilium and associated proteins > Other cilia and associated proteins > Stereociliary proteins
- Exosome > Exosomal proteins > Exosomal proteins of other body fluids (saliva and urine)

Genes in model organisms:
- Homo sapiens (human): TBCEL-TECTA, TECTA
- Mus musculus (house mouse): Tecta
- Rattus norvegicus (rat): Tecta
- Danio rerio (zebrafish): si:ch211-39f2.3, LOC110437733, tecta

References:
- Naz S et al. Distinctive audiometric profile associated with DFNB21 alleles of TECTA. J Med Genet 40:360-3 (2003) doi:10.1136/jmg.40.5.360
